Kinetic measurements of one enzymatic reaction
Trichoderma asperellum: glucan 1,3-alpha-glucosidase (EC 3.2.1.84), agn13.2 (Q5GQ79). Source: Expression of an alpha-1,3-glucanase during mycoparasitic interaction of Trichoderma asperellum (PMID 15654887).
  forward direction; concentration(Mutan) 0 to 0.5 mg/ml, Km(Mutan) 0.8 mg/ml

Reaction: H2O + Mutan <-> Unknown (SABIO-RK)